MNXR145055: Glutamyl-tRNA(Gln) amidotransferase

Reaction: L-glutamine + ATP + L-Glutamyl-tRNA(Gln) + H2O = ADP + L-glutamate + L-Glutaminyl-tRNA(Gln) + phosphate
Not balanced or not checked.
Compounds:
- L-glutamine (MNXM37; chebi:58359), C5H10N2O3, charge 0, SMILES NC(=O)CC[C@H]([NH3+])C(=O)[O-]
- ATP (MNXM3; chebi:30616), C10H12N5O13P3, charge -4, SMILES NC1=NC=NC2=C1N=CN2[C@@H]1O[C@H](COP(=O)([O-])OP(=O)([O-])OP(=O)([O-])[O-])[C@@H](O)[C@H]1O
- L-Glutamyl-tRNA(Gln) (MNXM731042; biggM:glutrna_gln)
- H2O (WATER; mnx:WATER), H2O, charge 0, SMILES [H]O[H]
- ADP (MNXM40333; chebi:456216), C10H12N5O10P2, charge -3, SMILES NC1=NC=NC2=C1N=CN2[C@@H]1O[C@H](COP(=O)([O-])OP(=O)([O-])[O-])[C@@H](O)[C@H]1O
- L-glutamate (MNXM741173; chebi:29985), C5H8NO4, charge -1, SMILES [NH3+][C@@H](CCC(=O)[O-])C(=O)[O-]
- L-Glutaminyl-tRNA(Gln) (MNXM741205; biggM:glntrna), C15H21N7O5*, charge 1, SMILES [*]CC1OC(N2C=NC3=C2N=CN=C3N)C(OC(=O)C([NH3+])CCC(N)=O)C1O
- phosphate (MNXM9; chebi:43474), HO4P, charge -2, SMILES [H]OP(=O)([O-])[O-]
EC numbers: 6.3.5.7 (glutaminyl-tRNA synthase (glutamine-hydrolyzing))

The same reaction in each source database:
- BiGG GLNTRAT (Glutamyl-tRNA(Gln) amidotransferase): ADP C10H12N5O10P2 + L-Glutaminyl-tRNA(Gln) + L-Glutamate + H+ + Phosphate = ATP C10H12N5O13P3 + L-Glutamine + H2O H2O + L-Glutamyl-tRNA(Gln)
